Deciphering microRNA targets in pancreatic cancer using miRComb R package
Deciphering microRNA targets in pancreatic cancer using miRComb R package. Maria Vila-Casadesús, et al. Oncotarget. 2018 Jan 19;9(5):6499-6517. PMC5814228, F6

miR-148a miRComb targets (mRNAs that are negatively correlated with miR-148a -FDR < 0.05- and predicted in at least one database of TargetScan, miRVR or miRDB) are highlighted in red.

Possible Homo sapiens genes, matched automatically to the figure's text: NUMB, EP300, DTX3L, DTX4, HES1, HES5, NCSTN, ADAM17
